Protoheme biosynthesis in Acinetobacter baumannii (strain ATCC 17978 / DSM 105126 / CIP 53.77 / LMG 1025 / NCDC KC755 / 5377)

Class: Porphyrin-containing compound metabolism

Sub-pathway: protoheme from protoporphyrin-IX
Step 1 of 1: Ferrochelatase, gene hemH (A1S_0382), UniProt A3M1P7, EC 4.98.1.1
  heme b + 2 H(+) = protoporphyrin IX + Fe(2+) [RHEA:22584]
  Location: Cytoplasm
  Function: Catalyzes the ferrous insertion into protoporphyrin IX.
  Evidence for the pathway: by sequence model
